Choline dehydrogenase (betA, b0311, UniProt P17444); also called CDH, CHD

Organism: Escherichia coli K-12 MG1655
EC: 1.1.99.1, 1.2.1.8
Location: Cell membrane; Peripheral membrane protein
General function: Involved in choline dehydrogenase activity
Specific function: Can catalyze the oxidation of choline to betaine aldehyde and betaine aldehyde to glycine betaine at the same rate

Pathways
Glycine, serine and threonine metabolism (ec00260); Metabolic pathways (eco01100)

Reactions
Choline + Acceptor <=> Betaine aldehyde + Reduced acceptor
Choline + an oxidized electron acceptor => Betaine aldehyde + a reduced electron acceptor
Choline + acceptor => Betaine aldehyde + reduced acceptor

Metabolites
Betaine aldehyde; Choline; Hydrogen ion; NAD; NADH

Gene Ontology
Function: adenyl nucleotide binding; binding; catalytic activity; choline dehydrogenase activity; FAD or FADH2 binding; nucleoside binding; oxidoreductase activity; oxidoreductase activity, acting on CH-OH group of donors; purine nucleoside binding
Process: alcohol metabolic process; choline metabolic process; ethanolamine and derivative metabolic process; glycine betaine biosynthetic process from choline; metabolic process; oxidation reduction; small molecule metabolic process

References
PMID 9278503, PMID 1879697, PMID 16738553, PMID 1956285